EC 3.2.1.163: 1,6-alpha-D-mannosidase (BRENDA)
Reaction: Hydrolysis of the (1->6)-linked alpha-D-mannose residues in alpha-D-Manp-(1->6)-D-Manp
Class: Hydrolases > Glycosylases > Glycosidases, i.e. enzymes that hydrolyse O- and S-glycosyl compounds
Synonyms: alpha 1,6-mannosidase, alpha-1,6-linkage-specific mannosidase, alpha-1,6-mannosidase, alpha-1,6-specific mannosidase, core-specific alpha1,6-mannosidase, core-specific lysosomal alpha (1-6)-mannosidase, core-specific lysosomal alpha 1,6-mannosidase, CpGH125, Epman, GH125 exo-alpha-1,6-mannosidase, lysosomal alpha (1-6)-mannosidase, lysosomal alpha 1,6-mannosidase, MAN2B2, More, SpGH125

Protein in Homo sapiens: studied in [Daniel 1992, Venkatesan 2009]; core-specific alpha1,6-mannosidase [Park 2005]
Natural substrates and products in Homo sapiens: the enzyme is active on the branched trimannosyl core of complex glycans cleaving alphal-6-linked mannose residues from branched Man3Glc-NAc to form Manalphal-3Manbeta1-4GlcNAc, overview, activities of alpha-mannosidases in fibroblasts, overview [Daniel 1992]; the core-specific lysosomal enzyme is involved in N-glycan catabolism and degradation of Man3GlcNAc2 N-glycan structures, requiring for chitobiase action before alpha1,6-mannosidase activity [Park 2005]
Substrates and products in Homo sapiens: substrate specificity, the enzyme cleaves alphal-6-linked mannose residues from branched Man3Glc-NAc to form Manalphal-3Manbeta1-4GlcNAc, but shows little activity on artificial substrates 4-methylumbelliferyl alpha-mannoside and 4-nitrophenyl alpha-mannoside, overview [Daniel 1992]; the core-specific enzyme is specific for cleaving only the alpha1-6mannose residue from Man3GlcNAc but not Man3GlcNAc2 or other larger high mannose oligosaccharides, NMR analysis of substrates and products, overview [Park 2005]; 4-nitrophenyl alpha-D-mannopyranoside + H2O -> 4-nitrophenol + alpha-D-mannopyranose (Epman is highly specific in its cleavage of the alpha-1,6 mannosidic linkage) [Venkatesan 2009]
Metals and ions in Homo sapiens: Co2+ (stimulates) [Park 2005]; Zn2+ (stimulates) [Park 2005]; Co2+ (Epman is activated 3fold with 1 mM Co2+) [Venkatesan 2009]; Mg2+ (Epman is stimulated 1.5fold with 1 mM Mg2+) [Venkatesan 2009]; Mn2+ (Epman is stimulated 1.25fold with 1 mM Mn2+) [Venkatesan 2009]; Zn2+ (contains Zn2+ in the active site, Epman is stimulated more than 1.5fold with 1 mM Zn2+) [Venkatesan 2009]
Inhibitors (-) in Homo sapiens: swainsonine [Daniel 1992, Park 2005, Venkatesan 2009]; 1,4-Dideoxy-1,4-imino-D-mannitol [Park 2005]; (2R,3R,4S)-2-([[(1R)-2-hydroxy-1-phenylethyl]amino]methyl)pyrrolidine-3,4-diol [Venkatesan 2009]; (3R,4R,5R)-3,4-dihydroxy-5-([[(1R)-2-hydroxy-1-phenylethyl]amino]methyl)-1-methylpyrrolidin-2-one [Venkatesan 2009]; (3R,4R,5R)-3,4-dihydroxy-5-([[(1R)-2-hydroxy-1-phenylethyl]amino]methyl)pyrrolidin-2-one [Venkatesan 2009]; Mannostatin A [Venkatesan 2009]; Epman is not affected by 1 mM EDTA [Venkatesan 2009]
Ki in Homo sapiens: 0.0006 mM for Mannostatin A (in 100 mM sodium acetate at pH 4.0 and 37°C) [Venkatesan 2009]; 0.004 mM for swainsonine (in 100 mM sodium acetate at pH 4.0 and 37°C) [Venkatesan 2009]; 0.026 mM for (3R,4R,5R)-3,4-dihydroxy-5-([[(1R)-2-hydroxy-1-phenylethyl]amino]methyl)-1-methylpyrrolidin-2-one (in 100 mM sodium acetate (pH 4.0), at 37°C) [Venkatesan 2009]; 0.21 mM for (3R,4R,5R)-3,4-dihydroxy-5-([[(1R)-2-hydroxy-1-phenylethyl]amino]methyl)pyrrolidin-2-one (in 100 mM sodium acetate (pH 4.0), at 37°C) [Venkatesan 2009]; 1.255 mM for (2R,3R,4S)-2-([[(1R)-2-hydroxy-1-phenylethyl]amino]methyl)pyrrolidine-3,4-diol (in 100 mM sodium acetate (pH 4.0), at 37°C) [Venkatesan 2009]
KM in Homo sapiens: 2-3 mM for 4-nitrophenyl alpha-D-mannopyranoside (in 100 mM sodium acetate at pH 4.0 and 37°C) [Venkatesan 2009]
Specific activity in Homo sapiens: 0.0049 µmol/min/mg (culture supernatant, at pH 4.0) [Venkatesan 2009]; 0.9 µmol/min/mg (after 182fold purification, at pH 4.0) [Venkatesan 2009]
Localisation in Homo sapiens: lysosome [Daniel 1992, Park 2005, Venkatesan 2009]
Source tissue in Homo sapiens: fibroblast [Daniel 1992]; the enzyme is expressed in all tissues [Park 2005]
Molecular weight in Homo sapiens: 180000 Da (recombinant enzyme, gel filtration) [Park 2005]; 120000 Da (SDS-PAGE) [Venkatesan 2009]; 123600 Da (MALDI-TOF mass spectrometry) [Venkatesan 2009]
pH optimum in Homo sapiens: 4 [Daniel 1992, Venkatesan 2009]; 4 (acidic pH optimum) [Park 2005]
pH range in Homo sapiens: 3.6-5.5 [Venkatesan 2009]
Temperature optimum in Homo sapiens: 37 °C (assay at) [Daniel 1992, Park 2005]
Cloning in Homo sapiens: DNA and amino acid sequence determination and analysis, phylogenetic analysis, expression as His- or HA-tagged protein [Park 2005]; expressed in Drosophila S2 cells [Venkatesan 2009]
Purification in Homo sapiens: native enzyme partially by affinity chromatography [Daniel 1992]; recombinant His- or HA-tagged enzyme [Park 2005]; Cibacron blue F3GA resin column chromatography, Sepharose column chromatography, and Superdex 200 gel filtration [Venkatesan 2009]
Names used in Homo sapiens: lysosomal alpha (1-6)-mannosidase [Daniel 1992]; alpha 1,6-mannosidase [Park 2005]; core-specific alpha1,6-mannosidase [Park 2005]; core-specific lysosomal alpha 1,6-mannosidase [Park 2005]; the enzyme belongs to the glycosylhydrolase family 38 [Park 2005]; alpha-1,6-specific mannosidase [Venkatesan 2009]; Epman [Venkatesan 2009]; MAN2B2 [Venkatesan 2009]

Protein in Aspergillus phoenicis: ATCC 14332, syn. Aspergillus saitoi [Athanasopoulos 2005, Athanasopoulos 2004]; ATCC 14332 [Maitin 2004]
Substrates and products in Aspergillus phoenicis: alpha-D-Manp-(1,6)-D-Manp + H2O -> alpha-D-mannose (the enzyme cleaves specifically (1-6)-linked mannobiose and has no activity towards any other linkages) [Athanasopoulos 2005]; no activity with p-nitrophenyl-alpha-D-mannopyranoside or baker's yeast mannan [Athanasopoulos 2005]; alpha-D-mannopyranosyl-(1,6)-D-mannose + H2O -> ? [Maitin 2004]; alpha-D-Manp-(1,6)-D-Manp + H2O -> alpha-D-mannose (the enzyme cleaves specifically (1-6)-linked mannobiose and has no activity towards alpha-D-Manp-1,2-D-Manp or alpha-D-Manp-1, 3-D-Manp) [Athanasopoulos 2004]; regioselective synthesis of mannobiose and mannotriose by reverse hydrolysis of commercially available manno-oligosaccharide [Athanasopoulos 2004]
Metals and ions in Aspergillus phoenicis: Ca2+ is not required for activity [Athanasopoulos 2005]
Inhibitors (-) in Aspergillus phoenicis: Mg2+ [Athanasopoulos 2005]; Mn2+ (strong inhibition) [Athanasopoulos 2005]; no inhibition by EDTA at 10 mM [Athanasopoulos 2005]
KM in Aspergillus phoenicis: 14 mM for alpha-D-Manp-(1-6)-D-Manp (pH 4.0, 60°C) [Athanasopoulos 2005]
Specific activity in Aspergillus phoenicis: 48 µmol/min/mg (purified enzyme) [Athanasopoulos 2005]
Subunits in Aspergillus phoenicis: monomer (1 * 74000, SDS-PAGE) [Athanasopoulos 2005]
Molecular weight in Aspergillus phoenicis: 74000 Da (1 * 74000, SDS-PAGE) [Athanasopoulos 2005]; 81000 Da (gel filtration) [Athanasopoulos 2005]
pH optimum in Aspergillus phoenicis: 4-4.5 [Athanasopoulos 2005]; 5 (assay at) [Maitin 2004]; 4.5 [Athanasopoulos 2004]
pH range in Aspergillus phoenicis: 3-5 (36% of maximal activity at pH 3.0, rapid inactivation above pH 5.0) [Athanasopoulos 2005]; 3.5-6 [Athanasopoulos 2004]
Temperature optimum in Aspergillus phoenicis: 60 °C [Athanasopoulos 2005]; 30 °C (assay at) [Maitin 2004]; 55 °C [Athanasopoulos 2004]
Temperature range in Aspergillus phoenicis: 45-70 °C (21% of maximal activity at 45°C, 16% at 70°C) [Athanasopoulos 2004]
pI in Aspergillus phoenicis: 4.6 (isoelectric focusing) [Athanasopoulos 2005]
Thermal stability in Aspergillus phoenicis: 30 °C (purified enzyme, stable for 24 h, rapid inactivation above) [Athanasopoulos 2005]
Stability in Aspergillus phoenicis: freeze and thaw cycles and freeze drying have a detrimental effect on the purified enzyme with loss of 60% activity [Athanasopoulos 2005]
Storage in Aspergillus phoenicis: 23°C, room temperature, purified enzyme, over 95% remaining activity after 7 days [Athanasopoulos 2005]; 4°C, purified enzyme, over 95% remaining activity after 3 months [Athanasopoulos 2005]
Purification in Aspergillus phoenicis: native enzyme 370fold by anion-exchange chromatography, chromatofocussing, and gel filtration [Athanasopoulos 2005]
Application in Aspergillus phoenicis: synthesis (the organism is employed in regioselective synthesis of manno-oligosaccharides involving the enzyme) [Athanasopoulos 2005]; synthesis (synthesis of FimH receptor-active manno-oligosaccharides by reverse hydrolysis using alpha-mannosidases from Penicillium citrinum, Aspergillus phoenicis and almond in a sequential reaction process, method development and optimization, overview) [Maitin 2004]; synthesis (regioselective synthesis of mannobiose and mannotriose by reverse hydrolysis using the 1,6-alpha-D-mannosidase from Aspergillus phoenicis, method optimization, overview) [Athanasopoulos 2004]
Names used in Aspergillus phoenicis: alpha-1,6-linkage-specific mannosidase [Maitin 2004]

Protein in Rattus norvegicus: studied in [Haeuw 1994]
Natural substrates and products in Rattus norvegicus: the core-specific lysosomal enzyme is involved in N-glycan catabolism, Man-alpha(l-6)linkage hydrolysis depends on the action of endoglycosidases, namely aspartyl-N-acetyl-beta-D-glucosaminidase and endo-N-acetyl-beta-D-glucosaminidase, overview [Haeuw 1994]
Substrates and products in Rattus norvegicus: Man-alpha(1-3)[Man-alpha(l-6)]Man-beta(1-4)GlcNAc-beta(1-4)GlcNAc-beta(1-N)Asn + H2O -> ? (i.e. Man3GlcNAc2Asn, degradation in concert with endoglycosidases, low activity, overview) [Haeuw 1994]; Man-alpha(1-6)Man-alpha(1-4)GlcNAc-beta(1-4)GlcNAc-beta(1-N)Asn + H2O -> ? (i.e. Man2GlcNAc2Asn, degradation in concert with endoglycosidases, low activity, overview) [Haeuw 1994]
Metals and ions in Rattus norvegicus: Co2+ (stimulates) [Haeuw 1994]; Zn2+ (stimulates) [Haeuw 1994]
Inhibitors (-) in Rattus norvegicus: swainsonine [Haeuw 1994]
KM in Rattus norvegicus: kinetics [Haeuw 1994]
Localisation in Rattus norvegicus: lysosome [Haeuw 1994]
Source tissue in Rattus norvegicus: liver [Haeuw 1994]
pH optimum in Rattus norvegicus: 5 (assay at) [Haeuw 1994]
Temperature optimum in Rattus norvegicus: 37 °C (assay at) [Haeuw 1994]
Names used in Rattus norvegicus: core-specific lysosomal alpha (1-6)-mannosidase [Haeuw 1994]; lysosomal alpha 1,6-mannosidase [Haeuw 1994]

Protein in Clostridium perfringens: studied in [Deng 2013]
Substrates and products in Clostridium perfringens: 4-methylumbelliferyl alpha-D-mannopyranosyl-(1->6)-beta-D-mannopyranoside + H2O -> 4-methylumbelliferone + alpha-D-mannopyranosyl-(1->6)-beta-D-mannopyranose (synthesis of the fluorogenic disaccharide substrate and assay method development, overview) [Deng 2013]
KM in Clostridium perfringens: 0.38 mM for 4-methylumbelliferyl alpha-D-mannopyranosyl-(1->6)-beta-D-mannopyranoside (pH 7.4, 37°C) [Deng 2013]
kcat in Clostridium perfringens: 4.9 s-1 for 4-methylumbelliferyl alpha-D-mannopyranosyl-(1->6)-beta-D-mannopyranoside (pH 7.4, 37°C) [Deng 2013]
kcat/KM in Clostridium perfringens: 12.9 mM-1 s-1 for 4-methylumbelliferyl alpha-D-mannopyranosyl-(1->6)-beta-D-mannopyranoside (pH 7.4, 37°C) [Deng 2013]
Function in Clostridium perfringens: evolution (the enzyme belongs to the glycoside hydrolase family 125, GH125) [Deng 2013]
pH optimum in Clostridium perfringens: 7.4 (assay at) [Deng 2013]
Temperature optimum in Clostridium perfringens: 37 °C (assay at) [Deng 2013]
Names used in Clostridium perfringens: CpGH125 [Deng 2013]; GH125 exo-alpha-1,6-mannosidase [Deng 2013]

Protein in Xanthomonas phaseoli pv. manihotis: studied in [Gomathinayagam 2014a, Gomathinayagam 2014b]
Substrates and products in Xanthomonas phaseoli pv. manihotis: the enzyme does not possess the ability to decrease the extent of the O-mannose chains on glycoprotein A expressed in a GFI1.0 glycoengineered Pichia pastoris strain nor the ability to remove the single O-linked mannose residue [Gomathinayagam 2014a]; the recombinant enzyme shows no activity with recombinant human granulocyte colony-stimulating factor protein (rhGCSF) expressed in a GFI2.0 glycoengineered Pichia pastoris strain and possessing O-linked glycosylation composed of a single O-linked mannose residue. alpha-1,6-Mannosidase from Xanthomonas manihotis does not possess the ability to decrease the extent of the O-mannose chains [Gomathinayagam 2014b]
Cloning in Xanthomonas phaseoli pv. manihotis: recombinant expression in Pichia pastoris [Gomathinayagam 2014a]; recombinant expression in Escherichia coli [Gomathinayagam 2014b]
Names used in Xanthomonas phaseoli pv. manihotis: alpha-1,6-mannosidase [Gomathinayagam 2014a, Gomathinayagam 2014b]

Protein in Streptococcus pneumoniae: studied in [Deng 2013]
Substrates and products in Streptococcus pneumoniae: 4-methylumbelliferyl alpha-D-mannopyranosyl-(1->6)-beta-D-mannopyranoside + H2O -> 4-methylumbelliferone + alpha-D-mannopyranosyl-(1->6)-beta-D-mannopyranose (synthesis of the fluorogenic disaccharide substrate and assay method development, overview) [Deng 2013]
Function in Streptococcus pneumoniae: evolution (the enzyme belongs to the glycoside hydrolase family 125, GH125) [Deng 2013]; physiological function (the enzyme is the pneumococcal virulence factor in Streptococcus pneumoniae) [Deng 2013]
Names used in Streptococcus pneumoniae: GH125 exo-alpha-1,6-mannosidase [Deng 2013]; SpGH125 [Deng 2013]

References:
[Haeuw 1994] Haeuw, J.F.; Grard, T.; Alonso, C.; Strecker, G.; Michalski, J.C. The core-specific lysosomal alpha(1-6)-mannosidase activity depends on aspartamidohydrolase activity (1994), Biochem. J., 297, 463-466.
[Athanasopoulos 2005] Athanasopoulos, V.I.; Niranjan, K.; Rastall, R.A. The production, purification and characterization of two novel alpha-D-mannosidases from Aspergillus phoenicis (2005), Carbohydr. Res., 340, 609-617.
[Maitin 2004] Maitin, V.; Athanasopoulos, V.; Rastall, R.A. Synthesis of FimH receptor-active manno-oligosaccharides by reverse hydrolysis using alpha-mannosidases from Penicillium citrinum, Aspergillus phoenicis and almond (2004), Appl. Microbiol. Biotechnol., 63, 666-671.
[Daniel 1992] Daniel, P.F.; Evans, J.E.; De Gasperi, R.; Winchester, B.; Warren, C.D. A human lysosomal alpha (1-6)-mannosidase active on the branched trimannosyl core of complex glycans (1992), Glycobiology, 2, 327-336.
[Park 2005] Park, C.; Meng, L.; Stanton, L.H.; Collins, R.E.; Mast, S.W.; Yi, X.; Strachan, H.; Moremen, K.W. Characterization of a human core-specific lysosomal alpha 1,6-mannosidase involved in N-glycan catabolism (2005), J. Biol. Chem., 280, 37204-37216.
[Athanasopoulos 2004] Athanasopoulos, V.I.; Niranjan, K.; Rastall, R.A. Regioselective synthesis of mannobiose and mannotriose by reverse hydrolysis using a novel 1,6-alpha-D-mannosidase from Aspergillus phoenicis (2004), J. Mol. Catal. B, 27, 215-219.
[Venkatesan 2009] Venkatesan, M.; Kuntz, D.; Rose, D. Human lysosomal alpha-mannosidases exhibit different inhibition and metal binding properties (2009), Protein Sci., 18, 2242-2251.
[Gomathinayagam 2014a] Gomathinayagam, S.; Hamilton, S. In vitro enzymatic treatment to remove O-linked mannose from intact glycoproteins (2014), Appl. Microbiol. Biotechnol., 98, 2545-2554.
[Deng 2013] Deng, L.; Tsybina, P.; Gregg, K.; Mosi, R.; Zandberg, W.; Boraston, A.; Vocadlo, D. Synthesis of 4-methylumbelliferyl alpha-D-mannopyranosyl-(1-6)-beta-D-mannopyranoside and development of a coupled fluorescent assay for GH125 exo-alpha-1,6-mannosidases (2013), Bioorg. Med. Chem., 21, 4839-4845.
[Gomathinayagam 2014b] Gomathinayagam, S.; Hamilton, S. In vitro enzymatic treatment to remove O-linked mannose from intact glycoproteins (2014), Appl. Microbiol. Biotechnol., 98, 2545-2554 .